Cefmenoxime
KEGG drug group DG00574

## Class
- Antibacterial
- DG01710  beta-Lactam antibiotic
- DG01714  Cephalosporin skeleton group
- DG01488  Cephem
- DG01776  Third-generation cephalosporin
- DG01804  Oxyimino beta-lactam

## Members
- D07641  Cefmenoxime (INN)
- D01739  Cefmenoxime hydrochloride (JP18/USP)  <JP>

## Comment
- ATC code: J01DD05 S01AA31 S02AA18
